Fucoidans (cpd27093) in ModelSEED biochemistry

Synonyms: a fucoidan

MetaCyc Fucoidans

Consumed in:
- H2O + Fucoidans <=> Fucoses + Oligosaccharides + a-fucose-sulfate (rxn17964, EC 3.2.1.44)
- H2O + Fucoidans <=> Fucoses + a-fucose-sulfate (rxn43790, EC 3.2.1.44)